Relations between molecules in a Homo sapiens pathway from INOH.
These relations were computed from reaction records, so a cited paper may support only one of the underlying steps. Where INOH names a whole class, such as kinases, every member is listed, tested or not.

- Each of Acetoacetic acid, acetoacetyl-CoA, succinyl-CoA, succinic acid is consumed under control of OXCT1.
- Each of Acetoacetic acid, succinyl-CoA is used to produce acetoacetyl-CoA, succinic acid.
- Each of acetoacetyl-CoA, succinic acid is used to produce Acetoacetic acid, succinyl-CoA.
- OXCT1 controls production of Acetoacetic acid, acetoacetyl-CoA, succinic acid, succinyl-CoA.
- Acetoacetic acid reacts with succinyl-CoA.
- acetoacetyl-CoA reacts with succinic acid.

Genes (1): OXCT1
Small molecules (4): Acetoacetic acid; acetoacetyl-CoA; succinic acid; succinyl-CoA

Pathway: Succinyl-CoA + Acetoacetic acid = Succinic acid + Acetoacetyl-CoA ( Butanoate metabolism )